Pathway figure: Monitoring the Antioxidant Mediated Chemosensitization and ARE-Signaling in Triple Negative Breast Cancer Therapy
Paper: Monitoring the Antioxidant Mediated Chemosensitization and ARE-Signaling in Triple Negative Breast Cancer Therapy. Kira Foygel, et al. PLoS One. 2015;10(11):e0141913. PMC4633093, F1

Caption: . Schematic illustration of Nrf2 pathway in cells and Nrf2-FLuc2 construct, the measure of Nrf2 nuclear translocation in cells in response to its activators.
